A lipid-related gene of Drosophila melanogaster (LIPID MAPS Proteome Database).

Catalytic Activity: A very-long-chain acyl-CoA + malonyl-CoA = CoA + a very-long-chain 3-oxoacyl-CoA + CO(2).
Similarity: Belongs to the ELO family.
GO function: fatty acid elongase activity (ISS)
GO process: fatty acid elongation (ISS)
GO component: integral component of membrane (IEA)
Domains: ELO family

Name of this entry: CG16904, CG16904 gene product from transcript CG16904-RA (Drosophila melanogaster).